TCA cycle, GABA shunt and malate-aspartate shuttle
Improving cytosolic aspartate biosynthesis increases glucoamylase production in Aspergillus niger under oxygen limitation. Weiqiang Cao, et al. Microb Cell Fact. 2020;19:81. PMC7118866, F5

Schematic diagram of TCA cycle, GABA shunt and malate-aspartate shuttle. The biosynthetic pathways of the amino acids with different color backgrounds were reinforced by gene overexpression, leading to different performance of glucoamylase production. The metabolic enzymes (EC numbers) and the encoding genes overexpressed in this study are shown in red. Amino acids in different color backgrounds represent the different glucoamylase production performance of the corresponding overexpression mutants (Table ) in shake flasks (Red background means the reinforcement of synthetic pathway of this amino acid increased the glucoamylase production in the corresponding mutant compared to CBS 513.88; blue background means glucoamylase production decreased in the corresponding mutant; orange background means the corresponding mutants perform similar glucoamylase production with CBS 513.88). 3PG 3-phosphoglycerate, PEP phosphoenolpyruvate. PYR-cyt cytosolic pyruvate, PYR-mito mitochondrial pyruvate, AcCoA acetyl-CoA, CIT citrate, IsCIT isocitrate, AKG 2-oxoglutarate. SUCCoA succinyl-CoA, SUC succinate, FUM fumarate, MAL-mito mitochondrial malate, OAA-mito mitochondrial oxaloacetate, OAA-cyt cytosolic oxaloacetate, MAL-cyt cytosolic malate, GABA 4-Aminobutanoate, SAA Succinate-semialdehyde, Ala alanine, Glu glutamate, Ser serine, Gly glycine, Asp-cyt cytosolic aspartate, Asp-mito mitochondrial aspartate
